Curated chemical-gene interactions, Comparative Toxicogenomics Database
Organism: Homo sapiens

The compound results in increased expression of protein:
- CCL2, CCL3, IL1B, IL6, TNF (PMID 17668557)
- HMOX1, ICAM1 (PMID 26968795)

The compound results in decreased activity of protein:
- ABCB11 (PMID 20829430)
- CYP3A4 (PMID 15523003)
- ZMPSTE24 (PMID 18230615)

The compound results in decreased expression of protein:
- ADIPOQ, LEP (PMID 17668557)

The compound results in increased expression of mRNA:
- HMOX1 (PMID 26968795)

The compound results in increased farnesylation of protein alternative form:
- LMNA (PMID 18230615)

The compound affects the phosphorylation of protein:
- RB1 (PMID 20596751)

Interactions in context:
- the compound inhibits the reaction [ABCB11 protein results in increased transport of Taurocholic Acid] (PMID 24014644)
- ABCC2 protein alternative form results in increased abundance of the compound (PMID 22027652)
- ABCC2 protein results in increased secretion of the compound (PMID 22027652)
- diphenyleneiodonium inhibits the reaction [the compound results in decreased expression of ADIPOQ protein] (PMID 17668557)
- CAT protein inhibits the reaction [the compound results in decreased activity of CYP3A4 protein] (PMID 15523003)
- diphenyleneiodonium inhibits the reaction [the compound results in increased expression of CCL2 protein] (PMID 17668557)
- the compound promotes the reaction [HMOX1 protein results in increased chemical synthesis of Bilirubin] (PMID 26968795)
- Ritonavir promotes the reaction [the compound results in increased expression of HMOX1 mRNA] (PMID 26968795)
- diphenyleneiodonium inhibits the reaction [the compound results in increased expression of IL6 protein] (PMID 17668557)
- diphenyleneiodonium inhibits the reaction [the compound results in decreased expression of LEP protein] (PMID 17668557)

Effects on cell and tissue processes:
- the compound results in decreased adipose tissue development, in Mesoderm, Stem Cells (PMID 11937496)
- the compound affects bile acid metabolic process, in Liver, Cell Line, Tumor, Intracellular Space (PMID 35724847)
- [the compound affects bile acid metabolic process] which results in decreased abundance of Bile Acids and Salts, in Liver, Cell Line, Tumor, Intracellular Space (PMID 35724847)
- [[the compound affects bile acid metabolic process] which results in decreased abundance of Bile Acids and Salts] which results in decreased abundance of Glycochenodeoxycholic Acid, in Liver, Cell Line, Tumor, Intracellular Space (PMID 35724847)
- [[the compound affects bile acid metabolic process] which results in decreased abundance of Bile Acids and Salts] which results in decreased abundance of Taurochenodeoxycholic Acid, in Liver, Cell Line, Tumor, Intracellular Space (PMID 35724847)
- [the compound affects bile acid metabolic process] which results in decreased abundance of Glycochenodeoxycholic Acid, in Liver, Cell Line, Tumor, Intracellular Space (PMID 35724847)
- [the compound affects bile acid metabolic process] which results in decreased abundance of Taurochenodeoxycholic Acid, in Liver, Cell Line, Tumor, Intracellular Space (PMID 35724847)
- the compound affects bile acid secretion, in Hepatocytes, Cells, Cultured (PMID 35724847)
- [the compound affects bile acid secretion] which results in decreased abundance of Glycochenodeoxycholic Acid, in Hepatocytes, Cells, Cultured (PMID 35724847)
- the compound affects carnitine transmembrane transport, in Placenta, Cell Line, Tumor (PMID 30735677)
- the compound affects carnitine transmembrane transport, in Placenta, Microvilli, Cell Membrane (PMID 30735677)
- [the compound affects carnitine transmembrane transport] which results in decreased import of Carnitine, in Placenta, Cell Line, Tumor (PMID 30735677)
- [the compound affects carnitine transmembrane transport] which results in decreased import of Carnitine, in Placenta, Microvilli, Cell Membrane (PMID 30735677)
- the compound inhibits the reaction [[PDGFB protein binds to PDGFB protein] which results in increased cell population proliferation], in Meninges, Cells, Cultured (PMID 20596751)
- the compound inhibits the reaction [[PDGFB protein binds to PDGFB protein] which results in increased DNA synthesis involved in mitotic DNA replication], in Meninges, Cells, Cultured (PMID 20596751)
- the compound results in increased eosinophil homeostasis, in Eosinophils (PMID 32173576)
- the compound results in increased negative regulation of DNA biosynthetic process, in Human Umbilical Vein Endothelial Cells (PMID 26968795)
- tin protoporphyrin IX promotes the reaction [the compound results in increased negative regulation of DNA biosynthetic process], in Human Umbilical Vein Endothelial Cells (PMID 26968795)
- the compound results in increased negative regulation of endothelial cell migration, in Human Umbilical Vein Endothelial Cells (PMID 26968795)
- the compound results in increased negative regulation of endothelial cell proliferation, in Human Umbilical Vein Endothelial Cells (PMID 26968795)
- the compound results in increased positive regulation of heterotypic cell-cell adhesion, in Human Umbilical Vein Endothelial Cells, Monocytes (PMID 26968795)
- the compound results in increased positive regulation of reactive oxygen species biosynthetic process, in Human Umbilical Vein Endothelial Cells (PMID 26968795)
- the compound results in increased regulation of cell cycle, in Meninges, Cells, Cultured (PMID 20596751)
- the compound inhibits the reaction [[PDGFB protein binds to PDGFB protein] which results in increased regulation of MAPK cascade], in Meninges, Cells, Cultured (PMID 20596751)
- the compound affects viral genome replication, in Lung, Epithelial Cells, Cell Line (PMID 31924756)

Compound: Lopinavir (MeSH D061466)
